a type IV effector protein (cpd48953) in ModelSEED biochemistry

MetaCyc TYPEIV-EFFECTOR-PROTEINS

Formed in:
- H2O [inside] + ATP [inside] + a type IV effector protein [inside] => ADP [inside] + Phosphate [inside] + H+ [inside] + a type IV effector protein [outside] (rxn58822)